Type: protein
Organism: Homo sapiens

Targets:
- [this protein] up-regulates the activity of CARD9 by polyubiquitination at Lys125. PMID 26488816
- [this protein] destabilizes [this protein] by polyubiquitination. PMID 23402750
- [this protein] up-regulates the activity of CARD9 by ubiquitination at Lys125. PMID 26488816

Regulator: TRIM62
Identifier: Q9BVG3
Protein name: E3 ubiquitin-protein ligase TRIM62